PHO4 regulon (part 1 of 2)
Saccharomyces cerevisiae S288c, YEASTRACT+

Systematic name: YFR034C
Product: phosphate-sensing transcription factor PHO4
Targets: 2544 genes: 289 with DNA binding evidence, 2405 with expression evidence, 150 with both
Sign: positive means that the factor raises the gene's expression

lacZ - wt vs mutant promoter sequence (direct evidence; Munsterkötter 2000, PMID 10801809). Strain S288c. Condition: Phosphate depletion. Genes positively regulated (1):
PHO8

EMSA (direct evidence; Moreno-Herrero 2001, PMID 11162492). Strain S288c. Genes bound (1):
PHO5

EMSA (direct evidence; Terrell 2002, PMID 12060664). Strain S288c. Condition: Phosphate depletion. Genes bound (1):
PHO5

EMSA (direct evidence; Xia 1999, PMID 12136214). Strain S288c. Condition: in vitro. Genes bound (1):
PHO81

Chip-on-chip (direct evidence; Harbison 2004, PMID 15343339). Strain S288c. Genes bound (30):
PHO89, GIT1, UBX3, GCN2, APT2, YDR442W, CWC21, KRE2, MNN1, AFG3, PUP2, SPL2, ARO9, YJL119C, PHO86, APS2, PTK2, PDR8, BOP2, STT4, UBC12, PHO84, YML122C, GTR1, SKP2,
STB1, PFK27, CRS5, VTC3, CTF19

EMSA (direct evidence; Barbarić 1992, PMID 1567507). Strain S288c. Condition: in vitro. Genes bound (1):
PHO8

Chip-on-chip (direct evidence; Workman 2006, PMID 16709784). Strain S288c. Genes bound (1):
PHM6

ChIP (direct evidence; Nishizawa 2008, PMID 18408055). Strain S288c. Condition: low Pi (SD medium supplemented only with 0.2  uM sodium Pi). Genes bound (2):
PHO5, SNO2

Chip-on-chip (direct evidence; Nishizawa 2008, PMID 19108609). Strain S288c. Condition: YNB medium without phosphate + 0,2microM (low Pi; phosphate limitation). Genes bound (29):
PHO5, PHO89, ADP1, PHO87, GIT1, WHI4, KCS1, PHM6, SHE9, APT2, PHM8, HOM3, HIS1, VTC1, ALD5, VTC2, SPL2, PHO86, VTC4, PHO84, HOR7, PFK27, HSH49, SUR1, LEE1,
VTC3, CTF19, GLN1, NRG2

Chip-on-chip (direct evidence; Nishizawa 2008, PMID 19108609). Strain S288c. Condition: YNB medium without phosphate + 2mM (high Pi). Genes bound (28):
PDI1, ILV6, YIH1, INH1, PRM7, CPR1, MSS4, ADR1, ATO3, GLY1, IES6, URA3, SPC25, LSM5, TUB2, GAT1, ARO2, SCS3, MET13, OCH1, PGD1, PCT1, YCH1, MRP4, PCL5,
CSS1, VHR1, TIP1

ChIP (direct evidence; Nishizawa 2008, PMID 19108609). Strain S288c. Condition: YNB medium without phosphate + 0,2microM (low Pi; phosphate limitation). Genes bound (4):
PST1, MNN1, ILV3, CBF1

ChIP (direct evidence; Nishizawa 2008, PMID 19108609). Strain S288c. Condition: YNB medium without phosphate + 2mM (high Pi). Genes bound (6):
PHO8, ARO9, CIS3, PTK2, YPS3, CDC19

EMSA (direct evidence; Hayashi 1991, PMID 1990283). Strain S288c. Condition: in vitro. Genes bound (1):
PHO8

ChIP (direct evidence; He 2012, PMID 22182244). Strain S288c. Condition: low phosphate medium no inositol and choline. Genes bound (1):
PHO5

ChIP (direct evidence; Aow 2013, PMID 23558744). Strain S288c. Condition: low phosphate. Genes bound (7):
PHO5, PHO89, PHM6, PHO8, VTC4, PHO84, VTC3

DNA footprinting (direct evidence; Vogel 1989, PMID 2664469). Strain S288c. Genes bound (1):
PHO5

Chip-on-chip (direct evidence; Lee 2002, PMID 12399584). Strain S288c. Condition: YPD medium; mid-log phase. Genes bound (110):
APD1, CHA1, GRX1, LSB5, HCM1, RAD18, OCA4, MED2, MIX14, SEC1, TRM82, PHM6, DPL1, HXT7, DFM1, YDR474C, IRC22, ICP55, LDM1, ILV1, VFA1, SAK1, HXT10, AUA1, WWM1,
CDC4, ULI1, DUG1, YPS5, PCL10, ITC1, SNT2, SEH1, LSG1, MPC1, KXD1, PKP2, RAD6, VOA1, PUP2, YGR273C, CIC1, CUP1-1, CUP1-2, YHR130C, YHR131C, IGO2, YHR210C, VTH1, TMA108,
OM45, POG1, QDR2, PRM2, CST6, ACO2, RFA3, CPS1, SAG1, APL1, YJR098C, YUH1, DAN1, LTV1, CTK1, MDH1, HBS1, FLO10, YLR152C, PDR8, BOP2, NAM2, AFG2, LSM3, LEU3,
GTR1, SMA2, ARG7, FSH2, RSN1, PPA2, SNO2, ZWF1, YNL234W, ELA1, YGP1, KTR5, YNL028W, CRZ1, PAU20, YOL160W, SPT20, YRR1, DDP1, GET4, SEY1, KRE5, TEA1, VIK1, YPL251W,
BMS1, CDC60, RDS2, COX11, CCL1, YPR195C, CDC15, TDH1, IRC8, YNCJ0023C

Chip-on-chip (direct evidence; Harbison 2004, PMID 15343339). Strain S288c. Condition: YPD medium; mid-log phase. Genes bound (72):
SPP381, CHA1, VAC17, GRX1, LSB5, RAD18, MED2, ATP16, SEC1, TRM82, PHM6, DPL1, DFM1, RRP17, ICP55, YER079W, LDM1, ILV1, SAK1, AUA1, WWM1, CDC4, ULI1, DUG1, MRX20,
ITC1, LSG1, KXD1, RAD6, YGR273C, YHR130C, YHR131C, IGO2, TMA108, OM45, QDR2, PRM2, CST6, RFA3, CPS1, SAG1, APL1, YJR098C, YUH1, MRP8, HOT13, HBS1, YLR152C, NAM2, SMC6,
AFG2, MRPL4, FSH2, UBP8, PPA2, BNI4, KTR5, CRZ1, SPT20, YRR1, DDP1, GET4, SEY1, TEA1, VIK1, YPL251W, BMS1, YPL216W, RDS2, COX11, CDC15, IRC8

Chip-on-chip (direct evidence; Nishizawa 2008, PMID 19108609). Strain S288c. Genes bound (94):
YCL065W, YCL042W, LEU2, ARE1, PHO2, NSE4, QRI7, GPD1, TRP1, RSM10, STB3, SUR2, HXT6, CWC21, KRE2, TIM9, AFG3, ISC1, PET122, OXA1, BEM2, TIP20, PHO81, YHB1, PUP2,
ENO1, ERC1, YHR033W, YCK1, DJP1, FLO11, HSP150, RPE1, YJL118W, TES1, LSM8, OPI3, ADO1, RPS4A, MNN4, FAS1, OAR1, PLN1, NAP1, PDC1, SHM2, YPS1, TIS11, RKM5, RRN5,
STM1, ACS2, RNH203, BOP2, MET17, TAL1, CUE4, PAH1, GFD1, SKP2, PDR16, MPF1, LEU4, PHO91, BSC5, HPF1, MED7, HRT1, ARG1, MIM1, PLB3, RRP6, YRR1, DDP1, CPA1,
TYE7, PYK2, PUT4, CIN1, ATG41, NAB3, GUP2, CUP9, GDE1, YPL068C, OPY2, ACS1, CLN3, CYC3, SSA1, EFB1, ZAP1, YGR146C-A, RRT15

Microarray analysis - wt vs TF mutant (indirect evidence; Ogawa 2000, PMID 11102525). Strain S288c. Condition: Exponential phase cells cultivated in YPD. Genes positively regulated (24):
PHO5, PHO89, PHM6, PPN1, PHO8, KRE2, HIS1, GPP2, VTC1, VTC2, CTT1, SPL2, PHO12, YJL119C, PHO86, VTC4, PHO84, YPK2, CMK2, SUR1, VTC3, CTF19, YAR069C, PHO11

Microarray analysis - wt vs TF mutant (indirect evidence; Ogawa 2000, PMID 11102525). Strain S288c. Genes regulated, sign not stated (2):
PHO81, GDE1

Microarray analysis - wt vs TF mutant (indirect evidence; Ogawa 2000, PMID 11102525). Strain S288c. Condition: Exponential phase cells cultivated in YPD. Genes negatively regulated (2):
TIR3, DAN4

Northern blot - wt vs TF mutant (indirect evidence; Nishizawa 2001, PMID 11180457). Strain S288c. Condition: cells grown Synthetic complete medium containing glycerol and lactate (SGlyLac) for 8h. Genes positively regulated (1):
UGP1

 (Huang 2001, PMID 11533256). Strain S288c. Genes regulated, sign not stated (1):
PHO81

Microarray analysis - wt vs TF mutant (indirect evidence; Huang 2002, PMID 12077337). Strain BY263. Condition: Cells grown to log phase in YPD medium. Genes positively regulated (6):
PHO3, PHO8, SPL2, PHO86, PHO85, PHO11

Microarray analysis - WT vs TF Deletion (indirect evidence; Huang 2002, PMID 12077337). Strain BY263. Condition: Yeast strains were grown in rich medium at 30°C to an optical density at 600 nm (OD600) of 0.5. Genes positively regulated (7):
VTC1, PHO12, VTC4, PHO84, HXT2, GAS5, VTC3

Microarray analysis - wt vs TF mutant (indirect evidence; Huang 2002, PMID 12077337). Strain BY263. Condition: Cells grown to log phase in YPD medium. Genes negatively regulated (1):
HOS4

lacZ - wt vs TF mutant (indirect evidence; Serrano 2002, PMID 12453218). Strain S288c. Condition: Alkaline pH stress; Cells cultivated in SC medium at pH 8. Genes positively regulated (3):
PHO89, PHO12, PHO84

Northern blot - wt vs TF mutant (indirect evidence; Neef 2003, PMID 12748282). Strain S288c. Condition: YPD medium; mid-log phase. Genes positively regulated (1):
PHO5

Enzyme activity - wt vs TF mutant (indirect evidence; Almaguer 2003, PMID 12912892). Strain S288c. Condition: High Pi - Strains were pregrown in high-Pi, I+ medium were harvested and used to inoculate the following media: high Pi, I?; and high Pi, I+. Following three to five generations of growth, lysates were obtained by glass bead breakage. Genes positively regulated (1):
GIT1

CAT - wt vs mutant promoter sequence (indirect evidence; Almaguer 2004, PMID 15145930). Strain S288c. Condition: 75mM inositol 0,2mM KH2PO4. Genes positively regulated (1):
GIT1

lacZ - wt vs TF mutant (indirect evidence; Gardocki 2005, PMID 15755922). Strain S288c. Condition: SC medium; mid-log phase. Genes positively regulated (1):
PIS1

lacZ - wt vs TF mutant (indirect evidence; Chen 2007, PMID 17351075). Strain BY4742. Condition: Medium lacking inositol and choline with low-phosphate or high-phosphate. Genes positively regulated (1):
ENO1

Northern blot - wt vs TF mutant (indirect evidence; Nishizawa 2008, PMID 18408055). Strain S288c. Condition: YPD medium; mid-log phase. Genes negatively regulated (2):
SNO1, SNZ1

lacZ - wt vs TF mutant (indirect evidence; Nishizawa 2008, PMID 19108609). Strain S288c. Condition: YNB medium without phosphate + 2mM (high Pi). Genes positively regulated (1):
ASN1

lacZ - wt vs TF mutant (indirect evidence; Chen 2010, PMID 20162531). Strain BY4742. Condition: RTG3-cat reporter gene was transformed into a wt vs isogenic bHLH knock-out RO+ strains (DELTAino4 with mitochondrial DNA). CIT2-lacZ expression was assayed from cultures grown in the absence (I-C-) or presence of inositol and choline (I+C+) containing either low-phosphate (Pi low) or high-phosphate (Pi high). The I-C- medium contained 10 microM inositol to allow for growth of this inositol auxotrophs. Genes negatively regulated (1):
RTG3

Microarray analysis - wt vs TF mutant (indirect evidence; Reimand 2010, PMID 20385592). Strain S288c. Condition: YPD medium; mid-log phase. Genes positively regulated (1):
YML116W-A

lacZ - wt vs TF mutant (indirect evidence; Shetty 2010, PMID 20935143). Strain S288c. Condition: Without Inositol and Choline high phosphate. Genes positively regulated (1):
INO1

lacZ - wt vs TF mutant (indirect evidence; Shetty 2010, PMID 20935143). Strain S288c. Condition: Without Inositol and Choline low phosphate. Genes positively regulated (1):
INO1

lacZ - wt vs TF mutant (indirect evidence; Dos Santos 2011, PMID 21960436). Strain S288c. Condition: quinine stress. Genes positively regulated (1):
PHO89

RT-PCR - wt vs TF mutant (indirect evidence; Pimentel 2014, PMID 24486411). Strain S288c. Condition: 2 mM CoSO4. Genes positively regulated (1):
PHO84

Western blot - wt vs TF mutant (indirect evidence; Serra-Cardona 2014, PMID 25266663). Strain S288c. Condition: Cells were subjected to pH 8.0 for 90, 120, 180 min followed by immunoblotting using anti-HA antibodies to reveal HA-tagged Pho89. Genes positively regulated (1):
PHO89

Western blot - wt vs TF mutant (indirect evidence; Serra-Cardona 2014, PMID 25266663). Strain S288c. Condition: wt strain DBY746 and its pho4 derivative (RSC4) were transformed with centromeric plasmid pMM15-PHO84, which expresses the C-terminally HA-tagged version of Pho84. Cells were subjected to low-phosphate (100microM) stress and collected after the indicated periods, and the amount of Pho84 was assessed by using anti-HA antibodies. Genes positively regulated (1):
PHO84

Northern blot - wt vs TF mutant (indirect evidence; Nishizawa 2015, PMID 25582350). Strain S288c. Condition: Yeast cells grown at log phase were collected and then suspended in SD medium at pH 5 or 8, supplemented with appropriate nutrients, and incubated at 30.C for 3 h before their RNA was isolated. Genes positively regulated (1):
CLN2

Northern blot - wt vs TF mutant (indirect evidence; Nishizawa 2015, PMID 25582350). Strain S288c. Condition: Yeast cells grown at log phase were collected and then suspended in SD medium at pH 8, supplemented with appropriate nutrients, and incubated at 30.C for 3 h before their RNA was isolated. Genes positively regulated (1):
CLB2

Northern blot - wt vs TF mutant (indirect evidence; Nishizawa 2015, PMID 25582350). Strain S288c. Condition: Yeast cells grown at log phase were collected and then suspended in SD medium at pH 5, supplemented with appropriate nutrients, and incubated at 30.C for 3 h before their RNA was isolated. Genes negatively regulated (1):
CLN3

RT-PCR - wt vs TF mutant (indirect evidence; Tsang 2015, PMID 25825491). Strain S288c. Condition: Control. Genes positively regulated (4):
PHO8, PYC1, PHO12, MAE1

lacZ - wt vs TF mutant (indirect evidence; Yadav 2015, PMID 26179227). Strain S288c. Condition: Low Pi SD medium. Genes positively regulated (1):
PHM8

GFP - wt vs TF overexpression (indirect evidence; Teunissen 2017, PMID 28877665). Strain BY4741. Condition: BY4741; Minimal medium; 30.C; mid-log phase. Genes positively regulated (1):
SPL2

GFP - wt vs TF mutant (indirect evidence; Teunissen 2017, PMID 28877665). Strain BY4741 bmh1DELTA. Condition: BY4741; Minimal medium; 30.C; mid-log phase. Genes positively regulated (1):
SPL2

RNA-seq - wt vs TF mutant (indirect evidence; Gurvich 2017, PMID 29236696). Strain BY4741. Condition: BY4741; SC medium; Phosphate(i) starvation condition; 30.C; mid-log phase. Genes positively regulated (22):
PHO5, PCA1, PHO89, MAF1, PHM6, PHO8, PHM8, ISC10, SDT1, PHO81, DUR3, SPL2, PHO12, CIS1, VIP1, ICY1, HPF1, ATG19, PLC1, GDE1, VTC3, PHO11

RNA-seq - wt vs TF mutant (indirect evidence; Gurvich 2017, PMID 29236696). Strain BY4741 PHO4SA12346 allele. Condition: BY4741 PHO4SA12346 allele ; SC medium; Low P(i) concentration; 30.C; mid-log phase. Genes positively regulated (22):
PHO5, YBR287W, ATG22, MAF1, KCS1, PHM6, PHO8, PHM8, ISC10, SDT1, PHO81, DUR3, SNA3, CIS1, PHO84, ICY1, YNL208W, HPF1, ATG19, DDP1, PLC1, GDE1

RNA-seq - wt vs TF mutant (indirect evidence; Gurvich 2017, PMID 29236696). Strain BY4741 PHO84-constitutive. Condition: BY4741 PHO84c; SC medium; yeast cell recovery into 20mM P(i) from low P(i); 30.C; 2h growth. Genes positively regulated (7):
PHO89, PHO8, SPL2, PHO12, HPF1, VTC3, PHO11

RT-PCR - wt vs TF mutant (indirect evidence; PMID 37994650). Strain BY4741. Condition: YPD medium. Genes positively regulated (1):
PHO84

RT-PCR - wt vs TF mutant (indirect evidence; PMID 37994650). Strain BY4741. Condition: YPD medium + 100microgram/ml Al3+. Genes positively regulated (1):
PHO84

Beta-gal - wt vs TF mutant (indirect evidence; PMID 40816512). Strain BY4743. Condition: YPD medium. Genes positively regulated (1):
CMK2

Beta-gal - wt vs TF mutant (indirect evidence; PMID 40816512). Strain BY4743. Condition: YPD medium + 0.2M CaCl2 (calcium stress). Genes positively regulated (1):
CMK2

lacZ - wt vs TF mutant (indirect evidence; Barbaric 1998, PMID 9566882). Strain S288c. Condition: phosphate starvation; cells grown in phosphate-free synthetic medium. Genes positively regulated (1):
PHO5

Microarray analysis - WT vs TF Deletion (indirect evidence; Huang 2002, PMID 12077337). Strain BY263. Condition: Yeast strains were grown in rich medium at 30°C to an optical density at 600 nm (OD600) of 0.5. Genes negatively regulated (43):
YSA1, RPS6B, VBA2, HMLALPHA1, CWH36, MATALPHA1, YDL096C, TRP1, YDR008C, YDR102C, STE5, YDR230W, SIP1, MFA1, RPL37B, SBH2, HSP12, RPS26A, RAD54, MF(ALPHA)2, MIG1, ARD1, ANS1, FMC1, CYR1,
YLL054C, YLR111W, SEN1, YLR456W, VPS20, YMR090W, HOR7, MRX15, HPF1, MF(ALPHA)1, ATG29, MRP2, YPR202W, MDM10, SSA1, YAR047C, AKL1, YLR434C

Microarray analysis - wt vs TF overexpression (indirect evidence; Chua 2006, PMID 16880382). Condition: Cells grown in selective medium supplemented with 2% raffinose before induction with 2% galactose for 3 h. Genes positively regulated (203):
FLO9, PHO3, PHO5, VID24, TKL2, CNS1, HPC2, YBR287W, PHO89, CIT2, THR4, GIT1, TRM8, UGA3, NRP1, RPL35B, NRG1, ENT5, CSN9, PHM6, RMD6, SIT1, NOP16, HIS1, VTC1,
UTP7, ISC10, RPN11, DCV1, PHO4, CDC26, RSC8, EDC1, YGL138C, DBP3, YGR016W, GSC2, PHO81, ENO1, GND2, RAD2, EFM1, CBP2, MUP3, SBP1, RIM101, NPR3, SPO11, RPS20, YLF2,
OTU2, YHL012W, ETP1, YAP3, YHL008C, SHU1, OSH7, TCD1, GPA1, ARD1, RPS27B, VMA16, RPN1, YHI9, ERC1, YHR033W, PIH1, BRL1, DDE1, INM1, YHK8, CIC1, YHR054C, MED6, VMA22,
RPP1, SSZ1, SSF1, DYS1, RRP4, PCL5, NOP10, PPE1, PTC7, IRE1, IPI1, RPF1, YNG2, HXT5, TRR2, CDC12, GGA2, ERP5, UBA4, YHR112C, APE4, DMA1, ORC6, SET1, MSH1,
LSM12, CIA2, EPT1, YHS7, ARP1, ECM14, YCK1, SPL2, ARO9, YHR138C, SPS100, DSE2, RPC10, DCD1, CRP1, MRPL6, IMP3, SKG6, PEX28, MTC6, SPO12, SPO16, RTT107, LAM1, LIN1,
YAP1801, MPC2, MTG2, DBP8, NMD3, ENO2, CTR2, FMO1, ROF1, OYE2, SVP26, RGD3, SSP1, IKI1, CTF8, LNP1, EGD2, NVJ1, UTP9, RIX1, AIM46, RPN10, SKN7, SET5, YHR210C,
FLO5, PHO12, SGA1, PRM2, RPB3, FAF1, PRI1, YIR043C, ROQ1, ASF1, VTC4, CBF1, IME1, SRP102, UTP11, HOT13, AAN1, SET3, RPF2, AHP1, PWP1, FRE1, RSA3, BOP2, CDC3,
PHO84, TEM1, RAD33, SRT1, ICY1, STB1, PPN2, BNI5, YNL146W, SNI445, RLP7, DSE4, YNR068C, ENB1, PRE6, STD1, YNG1, DDP1, NOC2, TYE7, FIT2, FIT3, GDE1, LGE1, MAK16,
FLO1, PHO11, MIP6

Microarray analysis - wt vs TF mutant (indirect evidence; Chua 2006, PMID 16880382). Condition: Cells grown in synthetic medium supplemented with 2% dextrose. Genes positively regulated (89):
PHO5, TKL2, IRA1, YBR287W, SRO9, ADY2, POL4, YDL144C, MRK1, VAM6, IDP1, HEM13, VBA4, RAD34, PEP7, PHO8, MEI4, VTC1, RSP5, PAB1, VTC2, PHO4, ADH4, MDS3, HOS2,
RCK1, ROG1, FLC3, YGL138C, SEC27, YGR122W, YHB1, GND2, GPA1, MSR1, SPL2, STB5, PHO12, POR2, SDP1, TOH1, DAL5, NNR2, AQY2, CFT2, SYM1, CQD2, SPO77, GAS2, ILV5,
GAG1, VIP1, PHO84, TDA1, STB1, RAS2, MKT1, PUB1, HEF3, ARE2, FPK1, PDR18, ZPS1, SEY1, WTM2, PYK2, NUD1, GDH1, YOR387C, FEX1, HSP33, PAU22, HSP32, PLC1, YPL247C,
CIN2, GUP2, MF(ALPHA)1, MLH3, GDE1, ULP1, YPR027C, NUT2, GIP4, YAT1, YAR061W, YAR068W, PHO11, YIL171W

Microarray analysis - wt vs TF mutant (indirect evidence; Chua 2006, PMID 16880382). Condition: Cells grown in synthetic medium supplemented with 2% dextrose. Genes negatively regulated (65):
ATG14, POP4, SDH8, GEX1, CHA1, MGR1, THR4, IMG2, EMA35, CDC13, NHP10, PDR15, UBC8, SPI1, HSP12, HXK1, GPG1, PEX31, YGR016W, SOL4, RTC3, YHR138C, YIL168W, SOA1, NIT1,
OM45, FMC1, SPO22, MMF1, PDR11, INA22, DCG1, DAL3, IME2, VPS55, MOG1, YJR098C, ABM1, THI11, SOR1, CBT1, ADD66, CWP1, RQT4, TPO1, TFS1, CCC1, TAP42, YET2, SNZ1,
PGM2, ALD3, YGP1, YNL092W, PBI2, ENB1, GRE2, DSC2, ARG1, DCS2, ISU1, YRO2, HSP26, ARG3, YLL017W

Microarray analysis - wt vs TF overexpression (indirect evidence; Chua 2006, PMID 16880382). Condition: Cells grown in selective medium supplemented with 2% raffinose before induction with 2% galactose for 3 h. Genes negatively regulated (71):
IRA1, FYV5, PRD1, FUS1, BPH1, AFR1, DNF2, MFA1, SDC1, CHO1, AGX1, BST1, SAP4, ALG13, AGA2, LEU1, ASK10, GPC1, XKS1, SUC2, TAO3, BAR1, LAA1, ELO1, ASG7,
FAR1, INO1, MEF2, CYR1, CYC1, STE6, FAS1, LST4, CWP1, MDM35, SFK1, YLL054C, SDH2, MSS51, EST1, ACO1, SST2, FMP27, TDA9, PRP39, USA1, STO1, TPP1, YGP1, MFA2,
GCD10, ACC1, GRE2, MSA1, PTC5, TUF1, FUM1, FAS2, TRE1, NCR1, TIF5, SYT1, RGC1, HOB2, AXL1, MEP3, MYO4, BNA4, ACH1, TIP1, YML100W-A

Microarray analysis - WT vs TF Deletion (indirect evidence; Reimand 2010, PMID 20385592). Strain BY4741; S288C; R1158. Condition: Standard YPD conditions Dataset ewxtracted from The Longhorn Array Database (LAD). Transcription factor gene deletion. Genes negatively regulated (199):
FLO9, SIF2, AIM3, ALG1, CYC8, RAD16, AGP2, IRA1, YBR144C, SSE2, PCH2, MSI1, FTH1, PYC2, MAL32, YCL068C, GID7, BUD3, CIT2, RDS1, YDL129W, CYK3, YDL071C, TSR1, KNH1,
YDL041W, GPM2, YDL009C, MRH1, FOB1, ARG82, YDR215C, YDR220C, BTT1, AKR1, CCC2, YDR271C, RAD34, YDR360W, TFC6, YDR396W, BNA7, GPI19, YHP1, HEH2, YDR491C, YDR509W, PAD1, IRC4, YRF1-1,
YEL073C, SIT1, PAC2, MIG3, AST2, MAM1, YER135C, YER137C, COG3, CHD1, BCK2, MSH4, CDC26, YGL217C, KIP3, YGL214W, XRN1, RCK1, SCS3, PAN2, DST1, CUL3, UGA1, YGR045C, TFC4,
SLX9, NNF2, PEX4, ENP2, YAP1802, YGR266W, YGR273C, ARN2, VMR1, DOG1, SFB3, SPS100, YHR140W, THP2, FMO1, STB5, PTH1, YHR210C, FLO5, PHO12, YIL168W, HOS4, YIL102C, FMC1, YIL092W,
SEC6, NEO1, RPR2, DAL4, MEF2, SAP185, MPS3, YJR038C, BNA2, YMR1, YJR128W, PEX1, SEG2, SPT23, SAP190, ECM4, VBA5, YLL067C, FRE6, ENT4, RIX7, YLL032C, PUF3, IRC25, FRE8,
PET309, TIS11, YLR156W, YLR159W, YLR161W, ACO1, CTF13, SNO1, SNZ1, MTG1, DNF3, MRPS17, GCV2, SKY1, MRE11, RKR1, YNL296W, YNL226W, IDH1, YNL034W, ZRG17, YNR066C, YOR072W, ULS1, MCH5,
UBC11, YOR345C, FRE3, FIT2, FIT3, YOR389W, DIP5, TCO89, YPL136W, ISU1, YTA6, LEE1, CTF19, MYO4, LTE1, SWC3, YAR069C, PHO11, YBL109W, MIX23, PKC1, YBL073W, STU1, PIM1, HAP3,
HIR1, POA1, QDR3, FMP23, UBP14, SEC18, SRS2, ARG3, YJL086C, NET1, PSF2, TIM54, SNX4, TAD2, YJL032W, VPS53, YLL017W, YCL074W, YAR010C, YJL114W, YDR261W-A, YFL002W-B, YCL022C, YFL013W-A

Microarray analysis - WT vs TF Deletion (indirect evidence; Reimand 2010, PMID 20385592). Strain BY4741; S288C; R1158. Condition: Standard YPD conditions Dataset ewxtracted from The Longhorn Array Database (LAD). Transcription factor gene deletion. Genes positively regulated (371):
YBR089W, CMD1, IFA38, ARL1, TYR1, RPS6B, GDT1, RPS9B, RPL21A, AME1, GPX2, TSC10, COS2, CDC10, RVS161, PMP1, TRM8, CCT4, ARF2, RDI1, HNT1, YFH1, RRP42, GET3, RPS16B,
RPL13A, RPP1A, RPL31A, RPS29B, ARP2, GPD1, TSC13, YDL012C, RPS13, BMH2, SAC6, CCW22, HMO1, YDR209C, HTA1, SUR2, YFT2, YDR327W, VPS74, ATP17, DFM1, YDR417C, RPL12B, SIP1, RPS17B,
RPS18A, GRX2, SNA2, YDR543C, HHY1, RPL12A, VMA8, VMA3, PMI40, TIR1, EDC2, ALD5, PUP3, UBC6, RPS8B, SCS2, RPS26B, MYG1, SEC53, CAF16, QCR6, EMC4, VRG4, EMP24, ARO2,
CDC20, TAF6, RPL28, YGK1, SEH1, RPL7A, ERV14, RPT6, OCH1, RPL24A, VMA7, THG1, YGR026W, RPS25A, RPL26B, ACB1, TAM41, RPL11B, PIL1, PRE9, YGR137W, RPL24B, PUP2, FOL2, CAB4,
COS8, GOS1, RPS20, RPL14B, RPL27A, VPS29, ARD1, ARG4, CUP1-2, PAN5, FUR1, NSG1, ARO9, SVP26, RPS4B, RPL40A, AYR1, KTR7, SEC28, EFM4, RPL34B, CBR1, GVP36, YIR043C, RPS22A,
RPL17B, ERG20, CIS3, VPS55, HAM1, RPL43B, RPS5, RPS4A, URA1, ADD66, RPS27A, CWP2, PSG1, YET1, YKL036C, UGP1, RAM2, ATP7, ARC19, CAP1, RPL14A, MET14, VPS1, PRY2, SHB17,
RPS21A, KTR2, TVP38, RPL40B, RPL8B, COX19, RPL15A, COX12, NFG1, RPL22A, BUD28, SND2, SPC3, RPL10, YLR076C, ARP6, ICT1, YLR101C, RPS31, YLR177W, NCW2, COQ9, CPR6, YLR225C, ADY4,
MAP1, YLR257W, RPS28B, SEC22, NNT1, RPS30A, GCD7, SEC72, GSP1, YLR294C, ATP14, HRI1, RPL38, RPS25B, RPL26A, ORM2, NIT3, ADE13, RPS22B, RPL31B, BER1, RPN13, RPS1A, VMA6, RPL6B,
COS3, ERO1, RSC9, TUB3, BUL2, VPS9, RPL6A, ERV41, RPS1B, YPT7, FMS1, UBC7, ABF2, SEC14, YMR099C, MGR3, ASI1, YMR119W-A, ADE17, RPL15B, DPI35, GAT2, RIM11, RPL13B, TIF34,
IMP1, YMR173W-A, RPL36A, GAS3, ERG8, ORA1, RNA1, RPL20A, TRM732, DSK2, ABZ2, YMR294W-A, GSR1, LIP1, YMR304C-A, SCW10, GAS1, PRE5, YMR321C, COS1, KRE1, RFA2, RPS19B, TOS6, PCL1,
PDR17, SUI1, ADE12, MRX7, YNL208W, DUG3, RPS3, RPL42A, YNL146W, NCS2, DMA2, YNL109W, RPS7B, RHO2, RPL16B, RPL9B, POR1, COX5A, YIP3, HHT2, HHF2, RCF2, YNR021W, CPR8, ARC35,
YNR061C, RIB4, CDC33, YOL131W, RPL25, SMF1, RPS19A, RPL18A, MDY2, TPT1, IZH4, WRS1, DSC2, APM4, SIL1, CMK2, HTZ1, IZH2, TIR4, CKB2, WHI2, TMC1, LPX1, LIP5, MCA1,
BFR1, YOR203W, NPT1, RCN2, MCP1, WTM1, RPL33B, HNT3, FSH3, MUM3, MBF1, RPL20B, FAA1, GNT1, YOR331C, VMA4, TFB6, PRE10, SCP1, RPS12, ATF1, SAM4, CLN2, RPL36B, YPL247C,
RBD2, YPL245W, SUI3, SSO1, CHP1, RPL1A, SAR1, RKM1, RPL7B, YPL197C, CBC2, SVS1, PET20, RPL33A, RPL5, IDI1, GLR1, RPS6A, RPS9A, RPL21B, HTC1, ERG10, SWI1, RET3, LSP1,
SUT2, YOP1, YPR053C, ARO7, FCY1, SYN8, RFA1, UIP3, MST28, YAR075W, RPL32, RPS8A, HTB2, HHT1, ETR1, RFS1, MRX18, TIP1, YBR071W, UBC4, PEP8

RNA-seq analysis - WT vs TF Deletion (indirect evidence; He 2017, PMID 28485712). Strain K699. Condition: 100 ml of cell culture grown to OD600nm (600 nm) of 1.5. Genes positively regulated (569):
FLO9, PHO3, PHO5, PBY1, FES1, SPP381, ICS2, AMN1, TOS1, PGI1, MCM7, PRP5, ALG7, ARO4, PPS1, DPB3, PAF1, YBR287W, PHO89, MAL33, MGR1, PDI1, ATG22, HIS4, CIT2,
